ASTN2
Organism: Homo sapiens
Identifier: O75129
Protein name: Astrotactin-2

Regulation collected from pathway and interaction resources:
- TP73 (Tumor protein p73) regulates transcription of ASTN2 [HTRIdb; PMID 21245298]

Intercellular roles and location: adhesion, cell adhesion, cell surface, extracellular, intracellular, transmembrane